Particulate Matter (part 28 of 42)
Mus musculus, Comparative Toxicogenomics Database, MeSH D052638

- Particulate Matter promotes the reaction [lipopolysaccharide, E coli O55-B5 affects the localization of RELA protein] (PMID 11991888)
- [Particulate Matter results in increased abundance of Nitrates] which results in increased expression of RELA mRNA (PMID 35964746)
- Particulate Matter results in increased activity of and results in increased acetylation of RELA protein (PMID 22262770)
- Particulate Matter results in increased expression of and results in increased phosphorylation of RELA protein (PMID 36786954)
- RELA protein affects the reaction [Particulate Matter results in increased phosphorylation of RELA protein] (PMID 31836503)
- SIRT1 protein affects the reaction [Particulate Matter results in increased activity of and results in increased acetylation of RELA protein] (PMID 22262770)
- undecan-2-one inhibits the reaction [Particulate Matter results in increased expression of RELA protein] (PMID 35285579)
- undecan-2-one inhibits the reaction [Particulate Matter results in increased expression of RELA protein modified form] (PMID 35285579)
- Vitamin D inhibits the reaction [Particulate Matter results in increased phosphorylation of RELA protein] (PMID 30698894)
- [Air Pollutants results in increased abundance of Particulate Matter] which results in increased expression of RELB mRNA (PMID 33241196, 36008994)
- [Particulate Matter results in increased abundance of Nitrates] which results in increased expression of RELB mRNA (PMID 35964746)
- [Particulate Matter results in increased abundance of Nitrates] which results in increased expression of RER1 mRNA (PMID 35964746)
- [Air Pollutants results in increased abundance of Particulate Matter] which results in increased expression of RERE mRNA (PMID 32579111)
- [Air Pollutants results in increased abundance of Particulate Matter] which results in increased expression of RESF1 mRNA (PMID 36008994)
- [Air Pollutants results in increased abundance of Particulate Matter] which results in increased expression of RETN mRNA (PMID 34327871)
- [[Air Pollutants results in increased abundance of Particulate Matter] which co-treated with Ovalbumin] results in increased expression of RETNLA mRNA (PMID 36068749)
- [Particulate Matter co-treated with Antigens, Dermatophagoides] results in increased expression of RETNLA mRNA (PMID 34051097)
- [[Air Pollutants results in increased abundance of Particulate Matter] which co-treated with Ovalbumin] results in increased expression of RETNLG mRNA (PMID 32846909)
- [Particulate Matter results in increased abundance of Nitrates] which results in increased expression of RETREG3 mRNA (PMID 35964746)
- [Air Pollutants results in increased abundance of Particulate Matter] which results in decreased expression of RETSAT mRNA (PMID 29883952)
- [Air Pollutants results in increased abundance of Particulate Matter] which results in increased expression of REXO1 mRNA (PMID 32579111)
- [Particulate Matter results in increased abundance of Nitrates] which results in increased expression of REXO4 mRNA (PMID 35964746)
- [Particulate Matter results in increased abundance of Nitrates] which results in increased expression of RFC2 mRNA (PMID 35964746)
- [Air Pollutants results in increased abundance of Particulate Matter] which results in increased expression of RFC3 mRNA (PMID 29883952)
- [Air Pollutants results in increased abundance of Particulate Matter] which results in decreased expression of RFC5 mRNA (PMID 36008994)
- [Air Pollutants results in increased abundance of Particulate Matter] which results in increased expression of RFC5 mRNA (PMID 29883952)
- [Air Pollutants results in increased abundance of Particulate Matter] which results in increased expression of RFESD mRNA (PMID 32579111)
- [Air Pollutants results in increased abundance of Particulate Matter] which results in increased expression of RFFL mRNA (PMID 36008994)
- [Air Pollutants results in increased abundance of Particulate Matter] which results in increased expression of RFK mRNA (PMID 32579111)
- [Air Pollutants results in increased abundance of Particulate Matter] which results in increased expression of RFNG mRNA (PMID 32579111)
- [Particulate Matter results in increased abundance of Nitrates] which results in increased expression of RFTN1 mRNA (PMID 35964746)
- [Air Pollutants results in increased abundance of Particulate Matter] which results in increased expression of RFX1 mRNA (PMID 32579111)
- [Air Pollutants results in increased abundance of Particulate Matter] which results in increased expression of RGL1 mRNA (PMID 32579111)
- [Air Pollutants results in increased abundance of Particulate Matter] which results in increased expression of RGP1 mRNA (PMID 32579111)
- [Air Pollutants results in increased abundance of Particulate Matter] which results in increased expression of RGS1 mRNA (PMID 32846909, 36008994)
- [Air Pollutants results in increased abundance of Particulate Matter] which results in increased expression of RGS10 mRNA (PMID 32579111)
- [Particulate Matter results in increased abundance of Nitrates] which results in increased expression of RGS10 mRNA (PMID 35964746)
- [Air Pollutants results in increased abundance of Particulate Matter] which results in increased expression of RGS11 mRNA (PMID 32579111)
- [Air Pollutants results in increased abundance of Particulate Matter] which results in increased expression of RGS16 mRNA (PMID 32780721, 36008994)
- [Particulate Matter results in increased abundance of Nitrates] which results in increased expression of RGS18 mRNA (PMID 35964746)
- [Particulate Matter results in increased abundance of Nitrates] which results in increased expression of RGS19 mRNA (PMID 35964746)
- [Air Pollutants results in increased abundance of Particulate Matter] which results in increased expression of RGS2 mRNA (PMID 29883952)
- [Vehicle Emissions results in increased abundance of Particulate Matter] which results in increased expression of RGS6 mRNA (PMID 34429070)
- [Air Pollutants results in increased abundance of Particulate Matter] which results in increased expression of RHBDF1 mRNA (PMID 32579111)
- [Air Pollutants results in increased abundance of Particulate Matter] which results in increased expression of RHBDF2 mRNA (PMID 36008994)
- [Particulate Matter results in increased abundance of Nitrates] which results in increased expression of RHBDF2 mRNA (PMID 35964746)
- [Air Pollutants results in increased abundance of Particulate Matter] which results in increased expression of RHOA mRNA (PMID 32579111)
- [Air Pollutants results in increased abundance of Particulate Matter] which results in increased expression of RHOBTB2 mRNA (PMID 32579111)
- [Particulate Matter results in increased abundance of Nitrates] which results in increased expression of RHOBTB2 mRNA (PMID 35964746)
- [Air Pollutants results in increased abundance of Particulate Matter] which results in increased expression of RHOC mRNA (PMID 36008994)
- [Particulate Matter results in increased abundance of Nitrates] which results in increased expression of RHOF mRNA (PMID 35964746)
- [Particulate Matter results in increased abundance of Nitrates] which results in increased expression of RHOG mRNA (PMID 35964746)
- [Particulate Matter results in increased abundance of Nitrates] which results in increased expression of RHOH mRNA (PMID 35964746)
- [Particulate Matter results in increased abundance of Nitrates] which results in increased expression of RHOJ mRNA (PMID 35964746)
- [Air Pollutants results in increased abundance of Particulate Matter] which results in decreased expression of RHOU mRNA (PMID 32636363)
- [Air Pollutants results in increased abundance of Particulate Matter] which results in decreased expression of RHPN2 mRNA (PMID 29883952)
- [Particulate Matter results in increased abundance of Nitrates] which results in increased expression of RIC8A mRNA (PMID 35964746)
- [Air Pollutants results in increased abundance of Particulate Matter] which results in increased expression of RIDA mRNA (PMID 32579111)
- [Particulate Matter results in increased abundance of Nitrates] which results in increased expression of RIDA mRNA (PMID 35964746)
- [Air Pollutants results in increased abundance of Particulate Matter] which results in increased expression of RIGI mRNA (PMID 36008994)
- [Air Pollutants results in increased abundance of Particulate Matter] which results in increased expression of RIMBP2 mRNA (PMID 32579111)
- [Air Pollutants results in increased abundance of Particulate Matter] which results in increased expression of RIMS4 mRNA (PMID 32579111)
- [Particulate Matter results in increased abundance of Nitrates] which results in increased expression of RIN3 mRNA (PMID 35964746)
- [Air Pollutants results in increased abundance of Particulate Matter] which results in increased expression of RIPK4 mRNA (PMID 29883952)
- [Particulate Matter results in increased abundance of Nitrates] which results in increased expression of RIPOR1 mRNA (PMID 35964746)
- [Air Pollutants results in increased abundance of Particulate Matter] which results in increased expression of RIT2 mRNA (PMID 32579111)
- [Air Pollutants results in increased abundance of Particulate Matter] which results in increased expression of RMI2 mRNA (PMID 29883952)
- [Air Pollutants results in increased abundance of Particulate Matter] which results in increased expression of RMND1 mRNA (PMID 29883952)
- [Particulate Matter results in increased abundance of Nitrates] which results in increased expression of RMND5B mRNA (PMID 35964746)
- [Air Pollutants results in increased abundance of Particulate Matter] which results in decreased expression of RNASE1 mRNA (PMID 32579111)
- [[Air Pollutants results in increased abundance of Particulate Matter] which co-treated with Ovalbumin] results in increased expression of RNASE2A mRNA (PMID 32846909)
- [Particulate Matter results in increased abundance of Nitrates] which results in increased expression of RNASE6 mRNA (PMID 35964746)
- [Particulate Matter results in increased abundance of Nitrates] which results in increased expression of RNASEH1 mRNA (PMID 35964746)
- [Particulate Matter results in increased abundance of Nitrates] which results in increased expression of RNASEH2A mRNA (PMID 35964746)
- [Particulate Matter results in increased abundance of Nitrates] which results in increased expression of RNASEH2C mRNA (PMID 35964746)
- [Air Pollutants results in increased abundance of Particulate Matter] which results in increased expression of RND1 mRNA (PMID 34356074, 36008994)
- [Air Pollutants results in increased abundance of Particulate Matter] which results in increased expression of RNF123 mRNA (PMID 32579111)
- [Particulate Matter results in increased abundance of Nitrates] which results in increased expression of RNF126 mRNA (PMID 35964746)
- [Air Pollutants results in increased abundance of Particulate Matter] which results in increased expression of RNF13 mRNA (PMID 32579111)
- [Air Pollutants results in increased abundance of Particulate Matter] which results in increased expression of RNF138 mRNA (PMID 32579111)
- [Air Pollutants results in increased abundance of Particulate Matter] which results in increased expression of RNF157 mRNA (PMID 32579111)
- [Particulate Matter results in increased abundance of Nitrates] which results in increased expression of RNF181 mRNA (PMID 35964746)
- [Air Pollutants results in increased abundance of Particulate Matter] which results in increased expression of RNF19B mRNA (PMID 36008994)
- [Particulate Matter results in increased abundance of Nitrates] which results in increased expression of RNF19B mRNA (PMID 35964746)
- [Air Pollutants results in increased abundance of Particulate Matter] which results in increased expression of RNF208 mRNA (PMID 32579111)
- [Particulate Matter results in increased abundance of Nitrates] which results in increased expression of RNF31 mRNA (PMID 35964746)
- [Particulate Matter results in increased abundance of Nitrates] which results in increased expression of RNF40 mRNA (PMID 35964746)
- [Particulate Matter results in increased abundance of Nitrates] which results in increased expression of RNF41 mRNA (PMID 35964746)
- [Air Pollutants results in increased abundance of Particulate Matter] which results in increased expression of RNF7 mRNA (PMID 32579111)
- [Air Pollutants results in increased abundance of Particulate Matter] which results in increased expression of RNFT2 mRNA (PMID 32579111)
- [Air Pollutants results in increased abundance of Particulate Matter] which results in increased expression of RNPEPL1 mRNA (PMID 32579111)
- [Air Pollutants results in increased abundance of Particulate Matter] which results in increased expression of RNPS1 mRNA (PMID 32579111)
- [Air Pollutants results in increased abundance of Particulate Matter] which results in increased expression of RNU12 mRNA (PMID 29883952)
- [Air Pollutants results in increased abundance of Particulate Matter] which affects the expression of RNU2-10 mRNA (PMID 32636363)
- [Air Pollutants results in increased abundance of Particulate Matter] which results in increased expression of ROBO3 mRNA (PMID 32579111)
- [Particulate Matter results in increased abundance of Nitrates] which results in increased expression of ROCK2 mRNA (PMID 35964746)
- [Air Pollutants results in increased abundance of Particulate Matter] which results in increased expression of RORC mRNA (PMID 33241196)
- [Vehicle Emissions results in increased abundance of Particulate Matter] which affects the expression of ROS1 mRNA (PMID 36293318)
- [Particulate Matter results in increased abundance of Nitrates] which results in increased expression of RP2 mRNA (PMID 35964746)
- [Particulate Matter results in increased abundance of Nitrates] which results in increased expression of RP9 mRNA (PMID 35964746)
- [Air Pollutants results in increased abundance of Particulate Matter] which results in increased expression of RPA1 mRNA (PMID 32579111)
- [Particulate Matter results in increased abundance of Nitrates] which results in increased expression of RPA1 mRNA (PMID 35964746)
- [Particulate Matter results in increased abundance of Nitrates] which results in increased expression of RPA2 mRNA (PMID 35964746)
- [Air Pollutants results in increased abundance of Particulate Matter] which results in increased expression of RPAP1 mRNA (PMID 32579111)
- [Particulate Matter results in increased abundance of Nitrates] which results in increased expression of RPF1 mRNA (PMID 35964746)
- [Air Pollutants results in increased abundance of Particulate Matter] which results in increased expression of RPF2 mRNA (PMID 32579111)
- [Particulate Matter results in increased abundance of Nitrates] which results in increased expression of RPIA mRNA (PMID 35964746)
- [Air Pollutants results in increased abundance of Particulate Matter] which results in increased expression of RPL10 mRNA (PMID 32579111)
- [Air Pollutants results in increased abundance of Particulate Matter] which results in increased expression of RPL12 mRNA (PMID 32579111)
- [Particulate Matter results in increased abundance of Nitrates] which results in increased expression of RPL13A mRNA (PMID 35964746)
- [Particulate Matter results in increased abundance of Nitrates] which results in increased expression of RPL14-PS1 mRNA (PMID 35964746)
- [Air Pollutants results in increased abundance of Particulate Matter] which results in increased expression of RPL17 mRNA (PMID 32579111)
- [Particulate Matter results in increased abundance of Nitrates] which results in increased expression of RPL18 mRNA (PMID 35964746)
- [Particulate Matter results in increased abundance of Nitrates] which results in increased expression of RPL22 mRNA (PMID 35964746)
- [Air Pollutants results in increased abundance of Particulate Matter] which results in increased expression of RPL22L1 mRNA (PMID 32579111)
- [Air Pollutants results in increased abundance of Particulate Matter] which results in increased expression of RPL27A mRNA (PMID 32579111)
- [Air Pollutants results in increased abundance of Particulate Matter] which results in increased expression of RPL30 mRNA (PMID 32579111)
- [Particulate Matter results in increased abundance of Nitrates] which results in increased expression of RPL30 mRNA (PMID 35964746)
- [Air Pollutants results in increased abundance of Particulate Matter] which results in increased expression of RPL31 mRNA (PMID 32579111)
- [Air Pollutants results in increased abundance of Particulate Matter] which results in increased expression of RPL31-PS12 mRNA (PMID 32579111)
- [Air Pollutants results in increased abundance of Particulate Matter] which results in increased expression of RPL32L mRNA (PMID 32579111)
- [Air Pollutants results in increased abundance of Particulate Matter] which results in increased expression of RPL34-PS1 mRNA (PMID 29883952)
- [Particulate Matter results in increased abundance of Nitrates] which results in increased expression of RPL36 mRNA (PMID 35964746)
- [Air Pollutants results in increased abundance of Particulate Matter] which results in increased expression of RPL39 mRNA (PMID 32579111)
- [Air Pollutants results in increased abundance of Particulate Matter] which results in increased expression of RPL4 mRNA (PMID 32579111)
- [Air Pollutants results in increased abundance of Particulate Matter] which results in increased expression of RPL41 mRNA (PMID 29883952)
- [Vehicle Emissions results in increased abundance of Particulate Matter] which results in decreased expression of RPL41 mRNA (PMID 31568751)
- [Air Pollutants results in increased abundance of Particulate Matter] which results in increased expression of RPL6 mRNA (PMID 29883952)
- [Particulate Matter results in increased abundance of Nitrates] which results in increased expression of RPL6 mRNA (PMID 35964746)
- [Air Pollutants results in increased abundance of Particulate Matter] which results in decreased expression of RPL7A-PS8 mRNA (PMID 29883952)
- [Particulate Matter results in increased abundance of Nitrates] which results in increased expression of RPL7L1 mRNA (PMID 35964746)
- [Particulate Matter results in increased abundance of Nitrates] which results in increased expression of RPL8 mRNA (PMID 35964746)
- [Air Pollutants results in increased abundance of Particulate Matter] which results in increased expression of RPL9 mRNA (PMID 32579111)
- [Particulate Matter results in increased abundance of Nitrates] which results in increased expression of RPN1 mRNA (PMID 35964746)
- [Particulate Matter results in increased abundance of Nitrates] which results in increased expression of RPN2 mRNA (PMID 35964746)
- [Air Pollutants results in increased abundance of Particulate Matter] which results in increased expression of RPS10 mRNA (PMID 32579111)
- [Particulate Matter results in increased abundance of Nitrates] which results in increased expression of RPS11 mRNA (PMID 35964746)
- [Vehicle Emissions results in increased abundance of Particulate Matter] which results in increased expression of RPS13-PS2 mRNA (PMID 34429070)
- [Air Pollutants results in increased abundance of Particulate Matter] which results in increased expression of RPS14 mRNA (PMID 32579111)
- [Particulate Matter results in increased abundance of Nitrates] which results in increased expression of RPS15 mRNA (PMID 35964746)
- [Air Pollutants results in increased abundance of Particulate Matter] which results in increased expression of RPS15A-PS6 mRNA (PMID 32579111)
- [Particulate Matter results in increased abundance of Nitrates] which results in increased expression of RPS17 mRNA (PMID 35964746)
- [Particulate Matter results in increased abundance of Nitrates] which results in increased expression of RPS19 mRNA (PMID 35964746)
- [Vehicle Emissions results in increased abundance of Particulate Matter] which results in decreased expression of RPS19 mRNA (PMID 31568751)
- [Particulate Matter results in increased abundance of Nitrates] which results in increased expression of RPS19BP1 mRNA (PMID 35964746)
- [Air Pollutants results in increased abundance of Particulate Matter] which results in increased expression of RPS23 mRNA (PMID 32579111)
- [Air Pollutants results in increased abundance of Particulate Matter] which results in increased expression of RPS24 mRNA (PMID 32579111)
- [Air Pollutants results in increased abundance of Particulate Matter] which results in increased expression of RPS25 mRNA (PMID 32579111)
- [Air Pollutants results in increased abundance of Particulate Matter] which results in increased expression of RPS26 mRNA (PMID 32579111)
- [Air Pollutants results in increased abundance of Particulate Matter] which results in increased expression of RPS27 mRNA (PMID 32579111)
- [Air Pollutants results in increased abundance of Particulate Matter] which results in increased expression of RPS27L mRNA (PMID 29883952, 32579111)
- [Particulate Matter results in increased abundance of Nitrates] which results in increased expression of RPS27L mRNA (PMID 35964746)
- [Vehicle Emissions results in increased abundance of Particulate Matter] which results in decreased expression of RPS28 mRNA (PMID 31568751)
- [Vehicle Emissions results in increased abundance of Particulate Matter] which results in decreased expression of RPS29 mRNA (PMID 31568751)
- [Particulate Matter results in increased abundance of Nitrates] which results in increased expression of RPS3 mRNA (PMID 35964746)
- [Air Pollutants results in increased abundance of Particulate Matter] which results in increased expression of RPS3A1 mRNA (PMID 32579111)
- [Particulate Matter results in increased abundance of Nitrates] which results in increased expression of RPS3A2 mRNA (PMID 35964746)
- [Vehicle Emissions results in increased abundance of Particulate Matter] which results in increased expression of RPS4L mRNA (PMID 34429070)
- [Air Pollutants results in increased abundance of Particulate Matter] which results in increased expression of RPS4X mRNA (PMID 32579111)
- [Particulate Matter results in increased abundance of Nitrates] which results in increased expression of RPS4X mRNA (PMID 35964746)
- [Air Pollutants results in increased abundance of Particulate Matter] which results in increased expression of RPS6 mRNA (PMID 32579111)
- [Air Pollutants results in increased abundance of Particulate Matter] which results in decreased expression of RPS6KA1 mRNA (PMID 29883952)
- [Air Pollutants results in increased abundance of Particulate Matter] which results in increased expression of RPS6KA4 mRNA (PMID 32579111)
- [Air Pollutants results in increased abundance of Particulate Matter] which results in increased expression of RPS6KB2 mRNA (PMID 32579111)
- [Air Pollutants results in increased abundance of Particulate Matter] which results in increased expression of RPS7 mRNA (PMID 32579111)
- [Air Pollutants results in increased abundance of Particulate Matter] which results in increased expression of RPS9 mRNA (PMID 32579111)
- [Particulate Matter results in increased abundance of Nitrates] which results in increased expression of RPSA mRNA (PMID 35964746)
- [[Air Pollutants results in increased abundance of Particulate Matter] which co-treated with Ovalbumin] results in increased expression of RPTN mRNA (PMID 32846909)
- [Air Pollutants results in increased abundance of Particulate Matter] which results in increased expression of RPTOR mRNA (PMID 32579111)
- [Air Pollutants results in increased abundance of Particulate Matter] which results in decreased expression of RPTOROS mRNA (PMID 32579111)
- [Particulate Matter results in increased abundance of Nitrates] which results in increased expression of RPUSD4 mRNA (PMID 35964746)
- [Air Pollutants results in increased abundance of Particulate Matter] which results in decreased expression of RRAGB mRNA (PMID 29883952)
- [Air Pollutants results in increased abundance of Particulate Matter] which results in increased expression of RRAGD mRNA (PMID 32780721)
- [Particulate Matter results in increased abundance of Nitrates] which results in increased expression of RRBP1 mRNA (PMID 35964746)
- [Air Pollutants results in increased abundance of Particulate Matter] which results in increased expression of RREB1 mRNA (PMID 32579111, 32780721)
- [Air Pollutants results in increased abundance of Particulate Matter] which results in decreased expression of RRM1 mRNA (PMID 36008994)
- [Particulate Matter results in increased abundance of Nitrates] which results in increased expression of RRM1 mRNA (PMID 35964746)
- [Air Pollutants results in increased abundance of Particulate Matter] which results in decreased expression of RRM2 mRNA (PMID 36008994)
- [Particulate Matter results in increased abundance of Nitrates] which results in increased expression of RRP1 mRNA (PMID 35964746)
- [Particulate Matter results in increased abundance of Nitrates] which results in increased expression of RRP36 mRNA (PMID 35964746)
- [Particulate Matter results in increased abundance of Nitrates] which results in increased expression of RRP8 mRNA (PMID 35964746)
- [Particulate Matter results in increased abundance of Nitrates] which results in increased expression of RRP9 mRNA (PMID 35964746)
- [Particulate Matter results in increased abundance of Nitrates] which results in increased expression of RRS1 mRNA (PMID 35964746)
- [Air Pollutants results in increased abundance of Particulate Matter] which results in increased expression of RSAD2 mRNA (PMID 36008994)
- [Air Pollutants results in increased abundance of Particulate Matter] which results in increased expression of RSKR mRNA (PMID 32579111)
- [Vehicle Emissions results in increased abundance of Particulate Matter] which results in decreased expression of RSKR mRNA (PMID 34429070)
- [Particulate Matter results in increased abundance of Nitrates] which results in increased expression of RSL24D1 mRNA (PMID 35964746)
- [Particulate Matter results in increased abundance of Nitrates] which results in increased expression of RSU1 mRNA (PMID 35964746)
- [Particulate Matter results in increased abundance of Nitrates] which results in increased expression of RTCA mRNA (PMID 35964746)
- [Particulate Matter results in increased abundance of Nitrates] which results in increased expression of RTCB mRNA (PMID 35964746)
- [Particulate Matter results in increased abundance of Nitrates] which results in increased expression of RTF2 mRNA (PMID 35964746)
- [Particulate Matter results in increased abundance of Nitrates] which results in increased expression of RTL8C mRNA (PMID 35964746)
- [Particulate Matter results in increased abundance of Nitrates] which results in increased expression of RTN3 mRNA (PMID 35964746)
- [Particulate Matter results in increased abundance of Nitrates] which results in increased expression of RTN4 mRNA (PMID 35964746)
- [Particulate Matter results in increased abundance of Nitrates] which results in increased expression of RTN4IP1 mRNA (PMID 35964746)
- [Air Pollutants results in increased abundance of Particulate Matter] which results in increased expression of RTN4R mRNA (PMID 32579111)
- [Air Pollutants results in increased abundance of Particulate Matter] which results in increased expression of RTN4RL1 mRNA (PMID 32579111)
- [Air Pollutants results in increased abundance of Particulate Matter] which results in increased expression of RTN4RL2 mRNA (PMID 32579111)
- [Particulate Matter results in increased abundance of Nitrates] which results in increased expression of RTRAF mRNA (PMID 35964746)
- [Particulate Matter results in increased abundance of Nitrates] which results in increased expression of RUBCN mRNA (PMID 35964746)
- [Particulate Matter results in increased abundance of Nitrates] which results in increased expression of RUBCNL mRNA (PMID 35964746)
- [Air Pollutants results in increased abundance of Particulate Matter] which results in decreased expression of RUFY1 mRNA (PMID 29883952)
- [Particulate Matter results in increased abundance of Nitrates] which results in increased expression of RUFY1 mRNA (PMID 35964746)
- [Air Pollutants results in increased abundance of Particulate Matter] which results in increased expression of RUNX1T1 mRNA (PMID 32579111)
- [Air Pollutants results in increased abundance of Particulate Matter] which results in increased expression of RUNX2 mRNA (PMID 32579111)
- Particulate Matter inhibits the reaction [[beta-glycerophosphoric acid co-treated with Ascorbic Acid] results in increased expression of RUNX2 mRNA] (PMID 38914176)
- Particulate Matter inhibits the reaction [[beta-glycerophosphoric acid co-treated with Ascorbic Acid] results in increased expression of RUNX2 protein] (PMID 38914176)
- SMAD4 protein inhibits the reaction [Particulate Matter inhibits the reaction [[beta-glycerophosphoric acid co-treated with Ascorbic Acid] results in increased expression of RUNX2 protein]] (PMID 38914176)
- [Vehicle Emissions results in increased abundance of Particulate Matter] which results in decreased expression of RUNX2 mRNA (PMID 36246901)
- [Air Pollutants results in increased abundance of Particulate Matter] which results in increased expression of RUSC2 mRNA (PMID 32579111)
- [Air Pollutants results in increased abundance of Particulate Matter] which results in increased expression of RUSF1 mRNA (PMID 32579111)
- [Particulate Matter results in increased abundance of Nitrates] which results in increased expression of RUVBL1 mRNA (PMID 35964746)
- [Particulate Matter results in increased abundance of Nitrates] which results in increased expression of RUVBL2 mRNA (PMID 35964746)
- [Air Pollutants results in increased abundance of Particulate Matter] which results in decreased expression of RXFP2 mRNA (PMID 29883952)
